ARHGAP6: pathway-derived functional interactions
Reactome functional interaction network. Organism: Homo sapiens.

ARHGAP6 acts on [activation, catalysis] RHOA.
ARHGAP6 acts on [activation] CLTA, CLTB, COPA, HRAS, KDELR2, KDELR3, RAC1.
ARHGAP6 acts on [catalysis] RAC3.